Organism: Mus musculus

Ligands in cell-cell communication lists:
1. Fam3c (Protein FAM3C): listed by LIANA mouse consensus, NicheNet v1; predicted
2. Gly (made or released through Shmt1+Shmt2+Slc32a1): listed by NeuronChatDB; Neurotransmitter
3. Glycine: listed by MEBOCOST; metabolite receptor
4. Slc6a5+Shmt1: listed by CellChatDB v2; Glycine signalling; non-protein signaling; PMID 9131721
5. Slc6a5+Shmt2: listed by CellChatDB v2; Glycine signalling; non-protein signaling; PMID 9131721
6. Slc6a9+Shmt1: listed by CellChatDB v2; Glycine signalling; non-protein signaling; PMID 9131721
7. Slc6a9+Shmt2: listed by CellChatDB v2; Glycine signalling; non-protein signaling; PMID 9131721
8. Taurine: listed by MEBOCOST; metabolite receptor
9. Zinc: listed by MEBOCOST; metabolite receptor

Receptor: Glra2
Protein name: Glycine receptor subunit alpha-2